Organism: Parabacteroides distasonis (strain ATCC 8503 / DSM 20701 / CIP 104284 / JCM 5825 / NCTC 11152)

Member: Cytochrome c-552, gene nrfA (BDI_0109), UniProt A6L890, EC 1.7.2.2
  6 Fe(III)-[cytochrome c] + NH4(+) + 2 H2O = 6 Fe(II)-[cytochrome c] + nitrite + 8 H(+) [RHEA:13089]
  Cofactors: Ca(2+), heme c
  Location: Periplasm
  Evidence for the pathway: by sequence model

Pathway: nitrate reduction (assimilation) (nitrogen metabolism) in Parabacteroides distasonis (strain ATCC 8503 / DSM 20701 / CIP 104284 / JCM 5825 / NCTC 11152).
